SLC25A15 variants cause hyperornithinemia-hyperammonemia-homocitrullinemia syndrome

Organism: Homo sapiens
Source: Reactome R-HSA-9956508

Part of: Diseases of the urea cycle

SLC25A15 encodes one of two ornithine-citrulline antitransporters that exchanges cytosolic ornithine for citrulline in the mitochondrial matrix; the second, SLC25A2 is partially functionally redundant (Camacho et al, 1999; Fiermonte et al, 2003). Both transporters play a role in moving substrates required for the urea cycle across the mitochondrial membrane, and consistent with this, mutations in SLC25A15 are associated with the urea cycle disorder hyperornithenemia-hyperammonia-homocitrullinuria (HHH) syndrome (Camacho et al, 1999).
PMID: 12807890, 10369256

Steps:

Step 1. SLC25A15 variants don't translocate ornithine and citrulline
Mutations in SLC25A15 are associated with hyperornithininemia-hyperammonemia-homocitrullinuria (HHH) syndrome (OMIM 238970), an autosomal recessive disorder of the urea cycle characterized by accumulation of citrulline, ornithine and ammonia (Camacho et al, 1999; reviewed in Martinelli et al, 2015). The majority of identified mutations are modelled in the internal pore of the transporter and may affect the translocation of substrate through the membrane. Other mutations affect localization and/or stability of the transporter. Because of the partial redundancy with SLC25A2, the clinical symptoms of HHH are generally milder than those of other urea cycle disorders (reviewed in Martinelli et al, 2015).
The following mutations have been identified in patients with HHH and are largely classified as pathogenic or likely pathogenic in ClinVar. Variants are annotated either as candidates or members depending on the extent of their biochemical characterization:
Candidates:
SLC25A15 T32R (Camacho et al, 2006)
SLC25A15 G113C (Tessa et al, 2009)
SLC25A15 G190D (Salvi Santorelli et al, 2001; Salvi, Dionisi-Vici et al, 2001; Fiermonte et al, 2003)
SLC25A15 T272L (Tessa et al, 2009)
SLC25A15 M273K (Fecarotto et al, 2006; Tessa et al, 2009)
Members:
SLC25A15 A15V (Ersoy Tunali et al, 2014)
SLC25A15 G27R (Salvi, Santorelli et al, 2001; Salvi, Dionisi-Vici et al, 2001; Fiermonte et al, 2003; Tessa et al, 2009)
SLC25A15 M37R (Tessa et al, 2009)
L71Q (Tessa et al, 2009)
SLC25A15 R179* (Miyamoto et al, 2001; Tessa et al, 2009)
SLC25A15 E180K (Camacho et al, 1999)
SLC25A15 F188del (Camacho et al, 1999; Salvi, Santorelli et al, 2001; Salvi, Dionisi-Vici et al, 2001; Fiermonte et al, 2003)
SLC25A15 R275Q (Salvi, Santorelli et al, 2001; Salvi, Dionisi-Vici et al, 2001; Fiermonte et al, 2003; Monne et al, 2012)
SLC25A15 L283F (Tessa et al, 2009)
Failed reaction: it does not take place, and no products form. Normal inputs: L-Orn [cytosol] + L-Cit [mitochondrial matrix]
Defective catalyst: SLC25A15 variants [mitochondrial inner membrane], lacking its normal L-ornithine transmembrane transporter activity
Where:
  L-Orn = L-ornithinium(1+)
  L-Cit = L-citrulline zwitterion
  SLC25A15 variants = any of SLC25A15 A15V, SLC25A15 G27R, SLC25A15 M37R, SLC25A15 L71Q, SLC25A15 R179*, SLC25A15 E180K, SLC25A15 F188del, SLC25A15 R275Q, SLC25A15 L283F, SLC25A15 T32R, SLC25A15 G113C, SLC25A15 G190D, SLC25A15 T272L, SLC25A15 M273K
  SLC25A15 F188del: with Deletion of residues 188 to 188
PMID: 12807890, 24721342, 11668643, 25874378, 10369256, 11355015, 11552031, 16601889, 19242930, 22262851

Members (1): SLC25A15